Organism: Bacillus anthracis (strain CDC 684 / NRRL 3495)

Sub-pathway: L-seryl-tRNA(Sec) from L-serine and tRNA(Sec)
Step 1 of 1: Serine--tRNA ligase, gene serS (BAMEG_0018), UniProt C3LIY9, EC 6.1.1.11
  tRNA(Ser) + L-serine + ATP = L-seryl-tRNA(Ser) + AMP + diphosphate + H(+) [RHEA:12292]
  tRNA(Sec) + L-serine + ATP = L-seryl-tRNA(Sec) + AMP + diphosphate + H(+) [RHEA:42580]
  Location: Cytoplasm
  Function: Catalyzes the attachment of serine to tRNA(Ser). Is also able to aminoacylate tRNA(Sec) with serine, to form the misacylated tRNA L-seryl-tRNA(Sec), which will be further converted into selenocysteinyl-tRNA(Sec).
  Evidence for the pathway: by sequence model

Pathway: selenocysteinyl-tRNA(Sec) biosynthesis (aminoacyl-trna biosynthesis) in Bacillus anthracis (strain CDC 684 / NRRL 3495).
